# hsa-miR-3175

Organism: Mus musculus
Source: miRTarBase
Content: experimentally tested microRNA to target interactions; genes are those of the organism named

Weak evidence from HITS-CLIP聽, PMID 24038734 (2):
- Hhip (Hedgehog-interacting protein)
- Ago2 (argonaute RISC catalytic subunit 2)
